NOX1
Type: protein
Organism: Homo sapiens
Identifier: Q9Y5S8
Protein name: NADPH oxidase 1

Curated causal relations that act on it:
1. NOXA1 (NADPH oxidase activator 1) up-regulates the activity of NOX1 by binding.
  Evidence (PMID 20943948; Homo sapiens, HEK-293 cell): Tks4 and Tks5 bind NoxA1 through their SH3 domains in a Rac-independent manner NoxO1 is required for full Nox1 and Nox3 oxidase activity at least partially because of its role in the plasma membrane recruitment of the NoxA1 activator protein Tks4 and Tks5 support Nox1- and Nox3-dependent ROS generation
2. PRKCB (Protein kinase C beta type) up-regulates the activity of NOX1 by phosphorylation at Thr430 (CADHNLKtKKIYFYW).
  Evidence (PMID 25228390; in vitro): Site-directed mutagenesis and isothermal titration calorimetry indicated that protein kinase C-beta1 phosphorylates Nox1 at threonine 429. Moreover, Nox1 threonine 429 phosphorylation facilitated the association of Nox1 with the NoxA1 activation domain and was necessary for NADPH oxidase complex assembly